Possible Homo sapiens genes, matched automatically to the figure's text: CAT, TNF, MT-CO1, MT-CO2

Caption: The cartoon figures to summarize the functional molecular mechanism of DNJ on gastric ulcer (GU) by affecting NF-κB pathway.
Paper: 1-Deoxynojirimycin (DNJ) Ameliorates Indomethacin-Induced Gastric Ulcer in Mice by Affecting NF-kappaB Signaling Pathway. Xuehua Piao, et al. Front Pharmacol. 2018;9:372. PMC5917448, F12
Pathway figure: 1-Deoxynojirimycin on gastric ulcer by affecting NFKB pathway
